Curated chemical-gene interactions, Comparative Toxicogenomics Database
Organism: Rattus norvegicus

The compound deficiency results in increased expression of mRNA:
- Ddit3, Fgf21, Hspa5, Ppp1r15a (PMID 23123503)

Interactions in context:
- the compound inhibits the reaction [Fructose results in increased activity of ADA protein] (PMID 31233715)
- the compound inhibits the reaction [Fructose results in decreased expression of G6PD protein] (PMID 31233715)
- the compound inhibits the reaction [Fructose results in increased activity of XDH protein] (PMID 31233715)

Effects on cell and tissue processes:
- the compound inhibits the reaction [[Fructose results in increased activity of ADA protein] which results in increased adenosine catabolic process], in Kidney (PMID 31233715)
- the compound inhibits the reaction [[[Fructose results in increased activity of ADA protein] which results in increased adenosine catabolic process] which results in decreased abundance of Adenosine], in Kidney (PMID 31233715)
- [5-hydroxypyrazinoic acid affects amino acid biosynthetic process] which results in increased abundance of the compound, in Serum (PMID 28425350)
- [colistinmethanesulfonic acid affects amino acid biosynthetic process] which results in increased abundance of the compound, in Liver (PMID 35189178)
- [Pyrazinamide affects amino acid biosynthetic process] which results in increased abundance of the compound, in Serum (PMID 28425350)
- [pyrazinoic acid affects amino acid biosynthetic process] which results in increased abundance of the compound, in Serum (PMID 28425350)
- [Amiodarone affects amino acid metabolic process] which results in decreased abundance of the compound, in Liver (PMID 32084307)
- [Amiodarone affects amino acid metabolic process] which results in decreased abundance of the compound, in Serum (PMID 32084307)
- [Benzo(a)pyrene affects amino acid metabolic process] which results in decreased abundance of the compound, in Lung (PMID 36736873)
- [Carticaine affects amino acid metabolic process] which results in decreased abundance of the compound, in Schwann Cells, Cell Line, Transformed (PMID 39580065)
- [Cisplatin affects amino acid metabolic process] which results in decreased abundance of the compound, in Serum (PMID 39182635)
- [Clay affects amino acid metabolic process] which results in increased abundance of the compound, in Liver (PMID 34517062)
- [ershiwuwei shanhu affects amino acid metabolic process] which results in decreased abundance of the compound, in Liver (PMID 34517062)
- [Genistein affects amino acid metabolic process] which results in increased abundance of the compound, in Plasma (PMID 39954026)
- [Lidocaine affects amino acid metabolic process] which results in decreased abundance of the compound, in Schwann Cells, Cell Line, Transformed (PMID 39580065)
- [triptolide affects amino acid metabolic process] which results in increased abundance of the compound, in Serum (PMID 33832337)
- [Carticaine affects amino acid transport] which results in decreased secretion of the compound, in Schwann Cells, Cell Line, Transformed (PMID 39580065)
- [Lidocaine affects amino acid transport] which results in decreased secretion of the compound, in Schwann Cells, Cell Line, Transformed (PMID 39580065)
- the compound inhibits the reaction [decamethrin results in decreased antioxidant activity], in Heart (PMID 25798648)
- [the compound co-treated with Glycine] affects calcium ion homeostasis, in Cerebral Cortex, Neurons, Cells, Cultured (PMID 36738894)
- [[the compound co-treated with Glycine] affects calcium ion homeostasis] which results in increased uptake of Calcium, in Cerebral Cortex, Neurons, Cells, Cultured (PMID 36738894)
- the compound inhibits the reaction [Fructose results in decreased cholesterol homeostasis], in Kidney (PMID 31233715)
- the compound inhibits the reaction [[Fructose results in decreased cholesterol homeostasis] which results in increased abundance of Cholesterol], in Kidney (PMID 31233715)
- the compound inhibits the reaction [Fructose results in decreased creatinine metabolic process], in Plasma (PMID 31233715)
- the compound inhibits the reaction [[Fructose results in decreased creatinine metabolic process] which results in increased abundance of Creatinine], in Plasma (PMID 31233715)
- [Kainic Acid results in decreased glutamine biosynthetic process] which results in decreased abundance of the compound, in PC12 Cells, Neurons (PMID 31430510)
- oridonin inhibits the reaction [[Kainic Acid results in decreased glutamine biosynthetic process] which results in decreased abundance of the compound], in PC12 Cells, Neurons (PMID 31430510)
- [3-nitropropionic acid affects glutamine metabolic process] which results in increased abundance of the compound, in Brain (PMID 36509115)
- [Aconitine affects glutamine metabolic process] which results in decreased abundance of the compound, in Heart (PMID 33236894)
- astragaloside A inhibits the reaction [[bisphenol A affects glutamine metabolic process] which results in decreased abundance of the compound], in Corpus Striatum (PMID 34434659)
- [bisphenol A affects glutamine metabolic process] which results in decreased abundance of the compound, in Prefrontal Cortex (PMID 34434659)
- [bisphenol A affects glutamine metabolic process] which results in decreased abundance of the compound, in Hippocampus (PMID 34434659)
- [bisphenol A affects glutamine metabolic process] which results in decreased abundance of the compound, in Corpus Striatum (PMID 34434659)
- [methylmercuric chloride affects glutamine metabolic process] which results in decreased abundance of the compound, in Cerebral Cortex (PMID 32061141)
- N(6)-cyclohexyladenosine inhibits the reaction [[3-nitropropionic acid affects glutamine metabolic process] which results in increased abundance of the compound], in Brain (PMID 36509115)
- [Propylthiouracil results in increased glutamine metabolic process] which results in increased abundance of the compound, in Thyroid Gland (PMID 39441382)
- Saponins inhibits the reaction [[bisphenol A affects glutamine metabolic process] which results in decreased abundance of the compound], in Prefrontal Cortex (PMID 34434659)
- Saponins inhibits the reaction [[bisphenol A affects glutamine metabolic process] which results in decreased abundance of the compound], in Hippocampus (PMID 34434659)
- Saponins inhibits the reaction [[bisphenol A affects glutamine metabolic process] which results in decreased abundance of the compound], in Corpus Striatum (PMID 34434659)
- Thioctic Acid inhibits the reaction [[methylmercuric chloride affects glutamine metabolic process] which results in decreased abundance of the compound], in Cerebral Cortex (PMID 32061141)
- the compound inhibits the reaction [Risperidone results in increased glutathione catabolic process], in Hepatocytes (PMID 27387968)
- the compound inhibits the reaction [Fructose results in increased glutathione metabolic process], in Kidney (PMID 31233715)
- the compound inhibits the reaction [[Fructose results in increased glutathione metabolic process] which results in decreased abundance of Glutathione], in Kidney (PMID 31233715)
- the compound inhibits the reaction [decamethrin results in increased leukocyte migration involved in inflammatory response], in Heart (PMID 25798648)
- the compound inhibits the reaction [Fructose results in increased lipid oxidation], in Kidney (PMID 31233715)
- the compound inhibits the reaction [[Fructose results in increased lipid oxidation] which results in increased abundance of Malondialdehyde], in Kidney (PMID 31233715)
- [Chlorpyrifos affects metabolic process] which results in decreased abundance of the compound, in Plasma (PMID 32179266)
- the compound inhibits the reaction [Risperidone results in increased mitochondrial depolarization], in Hepatocytes (PMID 27387968)
- the compound inhibits the reaction [Risperidone results in increased negative regulation of cell growth], in Hepatocytes (PMID 27387968)
- the compound inhibits the reaction [Fructose results in increased negative regulation of P-type sodium:potassium-exchanging transporter activity], in Kidney (PMID 31233715)
- the compound inhibits the reaction [Fructose results in increased nitric oxide metabolic process], in Kidney (PMID 31233715)
- the compound inhibits the reaction [[Fructose results in increased nitric oxide metabolic process] which results in decreased abundance of Nitric Oxide], in Kidney (PMID 31233715)
- the compound inhibits the reaction [decamethrin results in increased positive regulation of reactive oxygen species biosynthetic process], in Heart (PMID 25798648)
- the compound inhibits the reaction [Risperidone results in increased positive regulation of reactive oxygen species biosynthetic process], in Hepatocytes (PMID 27387968)
- the compound inhibits the reaction [Fructose results in decreased triglyceride homeostasis], in Kidney (PMID 31233715)
- the compound inhibits the reaction [[Fructose results in decreased triglyceride homeostasis] which results in increased abundance of Triglycerides], in Kidney (PMID 31233715)
- the compound inhibits the reaction [[Fructose results in increased activity of XDH protein] which results in increased urate biosynthetic process], in Kidney (PMID 31233715)
- the compound inhibits the reaction [[[Fructose results in increased activity of XDH protein] which results in increased urate biosynthetic process] which results in increased abundance of Uric Acid], in Kidney (PMID 31233715)
- the compound inhibits the reaction [Fructose results in decreased urate metabolic process], in Plasma (PMID 31233715)
- the compound inhibits the reaction [[Fructose results in decreased urate metabolic process] which results in increased abundance of Urea], in Plasma (PMID 31233715)

Compound: Glutamine (MeSH D005973)
